CABIN1: pathway-derived functional interactions
Reactome functional interaction network. Organism: Homo sapiens.

- CABIN1 is acted on by [activation] PRKCA, PRKCB, PRKCD, PRKCE, PRKCG, PRKCH, PRKCQ, RB1.
- CABIN1 is functionally linked, without direction, to [activation, inhibition] TP53.
- CABIN1 is functionally linked, without direction, to [same complex, shared input] ASF1A, CALM3, CAMK4, HIRA, HMGA1, HMGA2, MEF2D, UBN1, YWHAQ.
- CABIN1 is functionally linked, without direction, to [shared input] CREBBP, EP300, H1-0, NFATC2.
- CABIN1 is inhibited by (-) [inhibition] EP400, LMNB1.